Curated chemical-gene interactions, Comparative Toxicogenomics Database
Organism: Rattus norvegicus

Interactions in context:
- the compound inhibits the reaction [Omeprazole results in increased expression of CYP1A1 protein] (PMID 9395520)

Effects on cell and tissue processes:
- the compound inhibits the reaction [5-nitro-2-(3-phenylpropylamino)benzoic acid results in increased positive regulation of voltage-gated potassium channel activity involved in ventricular cardiac muscle cell action potential repolarization], in Heart Ventricles, Myocytes, Cardiac, Cells, Cultured (PMID 17303647)
- the compound inhibits the reaction [Niflumic Acid results in increased positive regulation of voltage-gated potassium channel activity involved in ventricular cardiac muscle cell action potential repolarization], in Heart Ventricles, Myocytes, Cardiac, Cells, Cultured (PMID 17303647)

Compound: lavendustin A (MeSH C062898)
